Organism: Escherichia coli K-12 MG1655
Source: CoryneRegNet 7

Activated targets (7):
Operon starting at b3118
  - tdcC (b3116), threonine/serine:H(+) symporter TdcC: experimental (RegulonDB)
  - tdcA (b3118), DNA-binding transcriptional activator TdcA: site ATAACATCATTC, experimental (RegulonDB)
  - tdcE (b3114), 2-oxobutanoate formate-lyase/pyruvate formate-lyase 4: experimental (RegulonDB)
  - tdcD (b3115), propionate kinase: experimental (RegulonDB)
  - tdcB (b3117), catabolic threonine dehydratase: experimental (RegulonDB)
  - tdcF (b3113), putative enamine/imine deaminase: experimental (RegulonDB)
  - tdcG (b4471), L-serine deaminase III: experimental (RegulonDB)

Regulon: tdcR regulon
Regulator gene: b3119, DNA-binding transcriptional activator TdcR
